MNXR183518: reaction in the MetaNetX namespace

Reaction: a reduced two electron carrier + Protein-Tyrosines + 2 O2 = L-topaquinone residue + Acceptor + 2 H2O
Not balanced or not checked.
Compounds:
- a reduced two electron carrier (MNXM36; metacycM:Donor-H2), H4*, charge 0, SMILES [H][*]([H])([H])[H]
- Protein-Tyrosines (MNXM680876; seedM:cpd27957), C9H10NO2*2, charge 1, SMILES [*][NH2+][C@@H](CC1=CC=C(O)C=C1)C([*])=O
- O2 (MNXM735438; chebi:15379), O2, charge 0, SMILES O=O
- L-topaquinone residue (MNXM737131; chebi:46045), C9H7NO4*2, charge 0, SMILES [*]N[C@@H](CC1=CC(=O)C(O)=CC1=O)C([*])=O
- Acceptor (MNXM8975; keggC:C00028)
- H2O (WATER; mnx:WATER), H2O, charge 0, SMILES [H]O[H]

The same reaction in each source database:
- ModelSEED rxn40503: 2 O2 + Donor-H2 + Protein-Tyrosines = 2 H2O + H+ + Acceptor + 6-hydroxydopa quinone
